Etorphine
Bos taurus, Comparative Toxicogenomics Database, MeSH D005048

Etorphine results in decreased secretion of protein:
- PENK (PMID 3419535)
